A biosynthetic gene cluster
Organism: Streptomyces sp. (NCBI taxon 1931)
Biosynthetic class: PKS
Locus: MN477201.1, positions 1-32778
Annotation: completeness unknown, quality questionable.

Genes, in cluster order
- QKO28672.1 (226 aa, + strand): polyprenol-monophosphomannose synthase. predicted role: biosynthetic, additional; domains Glycos_transf_2
- QKO28673.1 (210 aa, + strand): glycosyl transferase
- accM (QKO28707.1; 220 aa, + strand): methyl transferase
- QKO28674.1 (60 aa, - strand): hypothetical protein
- QKO28675.1 (38 aa, - strand): hypothetical protein
- accN (QKO28676.1; 112 aa, - strand): transcriptional regulator. predicted role: regulatory
- accO (QKO28677.1; 305 aa, + strand): 3-hydroxyisobutyrate dehydrogenase. predicted role: biosynthetic, additional
- accP (QKO28678.1; 275 aa, + strand): transcriptional regulator, MerR family. predicted role: regulatory
- QKO28679.1 (193 aa, - strand): nucleotide phosphorylase
- QKO28680.1 (146 aa, + strand): VOC family protein
- QPA18727.1 (202 aa, - strand): maleyl pyruvate isomerase family myco-thiol dependent enzyme
- accI (QKO28681.1; 303 aa, + strand): LysR family transcriptional regulator. predicted role: regulatory
- QKO28682.1 (108 aa, + strand): hypothetical protein
- QKO28683.1 (140 aa, - strand): hypothetical protein
- QKO28684.1 (386 aa, - strand): molybdopterin-binding protein
- QKO28685.1 (480 aa, + strand): hypothetical protein
- accH (QKO28686.1; 491 aa, + strand): ABC transporter ATP-binding protein. predicted role: transport
- accI_rename1 (QKO28687.1; 319 aa, + strand): ABC transporter ATP-binding protein. predicted role: transport
- accL (QKO28688.1; 119 aa, + strand): Type II PKS cyclase. predicted role: biosynthetic, additional
- accK (QKO28689.1; 509 aa, + strand): sodium/hydrogen exchanger. predicted role: transport
- accJ (QKO28690.1; 145 aa, + strand): MarR family transcriptional regulator. predicted role: regulatory
- accG (QKO28691.1; 359 aa, + strand): sensor histidine kinase. predicted role: regulatory
- accF (QKO28692.1; 227 aa, + strand): LuxR family DNA-binding response regulator. predicted role: regulatory
- accD (QKO28693.1; 152 aa, - strand): cyclase/dehydrase. predicted role: biosynthetic, additional; domain order Polyketide_cyc
- accC (QKO28694.1; 97 aa, - strand): acyl carrier protein. predicted role: biosynthetic, additional; domain order PP-binding
- accB (QKO28695.1; 415 aa, - strand): beta-ketoacyl synthase. predicted role: biosynthetic; domain order PKS_KS(Iterative-KS)
- accA (QKO28696.1; 426 aa, - strand): beta-ketoacyl synthase. predicted role: biosynthetic; domain order PKS_KS(Iterative-KS)
- accR (QKO28697.1; 131 aa, - strand): AraC family transcriptional regulator. predicted role: biosynthetic, additional; domains MannoseP_isomer
- accS (QKO28698.1; 113 aa, - strand): antibiotic biosynthesis monooxygenase
- accT (QKO28699.1; 350 aa, - strand): O-methyl transferase. predicted role: biosynthetic, additional
- accU (QKO28700.1; 113 aa, + strand): antibiotic biosynthesis monooxygenase
- accV (QKO28701.1; 430 aa, + strand): halogenase. predicted role: biosynthetic, additional; domains Trp_halogenase
- accW (QKO28702.1; 348 aa, + strand): O-methyl transferase. predicted role: biosynthetic, additional
- QKO28703.1 (480 aa, - strand): phenylalanine-specific permease. predicted role: biosynthetic, additional
- accX (QKO28704.1; 777 aa, - strand): glycoside hydrolase family 92 protein
- QKO28705.1 (43 aa, + strand): hypothetical protein
- accY (QKO28706.1; 517 aa, + strand): pyruvate oxidase/decarboxylase. predicted role: biosynthetic, additional; domains TPP_enzyme_N, TPP_enzyme_C

References: PMID 31533358, doi:10.3390/molecules24183384

This cluster makes accramycin A (MIBiG BGC0002315).

Compounds
- accramycin A: SMILES COC1=CC(O)=C(C2=C3C(O)=C4C(=O)C5=C(C=C(C)C=C5O)C(C)(C)C4=CC3=CC(OC)=C2)C(C)=C1; database ids npatlas:NPA026185